4 reactions in ModelSEED biochemistry, ordered through shared intermediates.

1. Isopentenyl-diphosphate delta3-delta2-isomerase (rxn00830): Isopentenyldiphosphate <=> DMAPP. EC 5.3.3.2; dG'0 -1.2 +/- 0.0 kcal/mol (openTECR)
2. GPPSYN-RXN (rxn01213): Isopentenyldiphosphate + DMAPP => PPi + Geranyldiphosphate. EC 2.5.1.1
3. Geranyl-diphosphate:isopentenyl-diphosphate geranyltrans-transferase (rxn01466): Isopentenyldiphosphate + Geranyldiphosphate => PPi + Farnesyldiphosphate. EC 2.5.1.10
4. trans,trans-Farnesyl-diphosphate diphosphohydrolase (rxn14080): H2O + Farnesyldiphosphate => PPi + 2-trans,6-trans-Farnesol. EC 3.1.7.6

The MetaCyc pathway above is all-trans-farnesol biosynthesis.
Classes: Generation of Precursor Metabolite and Energy; Terpenoid Biosynthesis; Secondary Metabolite Biosynthesis
Contains: geranyl diphosphate biosynthesis; trans, trans-farnesyl diphosphate biosynthesis